Wdr19 (MGI:MGI:2443231)
Organism: Mus musculus
Type: Gene Ontology causal activity model

Annotated activities:
- Wdr19 acts causally upstream of or within smoothened signaling pathway [mutant phenotype: PMID 22228095]
- Wdr19 acts causally upstream of or within ear morphogenesis [mutant phenotype: PMID 22228095]
- Wdr19 acts causally upstream of or within gonad development (occurs in ovary) [mutant phenotype: PMID 25224227]
- Wdr19 acts causally upstream of or within embryonic cranial skeleton morphogenesis [mutant phenotype: PMID 22228095]
- Wdr19 acts causally upstream of or within receptor clustering (part of smoothened signaling pathway; occurs in cilium; occurs in fibroblast) [genetic interaction: PMID 22689656]
- Wdr19 acts causally upstream of or within cell morphogenesis [mutant phenotype: PMID 22228095]
- Wdr19 acts causally upstream of or within cilium assembly (occurs in fibroblast) [mutant phenotype: PMID 22689656]
- Wdr19 has no recorded molecular function [no data found: GO_REF:0000015]
- Wdr19 acts causally upstream of or within smoothened signaling pathway (part of dorsal/ventral neural tube patterning; occurs in neural tube) [genetic interaction, mutant phenotype: PMID 22689656]
- Wdr19 acts causally upstream of or within protein localization to cilium [sequence orthology: GO_REF:0000008]
- Wdr19 acts causally upstream of or within cilium assembly (occurs in neural tube) [genetic interaction, mutant phenotype: PMID 22689656]
- Wdr19 acts causally upstream of or within gonad development (occurs in testis) [mutant phenotype: PMID 25224227]
- Wdr19 acts causally upstream of or within in utero embryonic development [mutant phenotype: PMID 22228095]
- Wdr19 acts causally upstream of or within nervous system process [mutant phenotype: PMID 22228095]
- Wdr19 acts causally upstream of or within embryonic camera-type eye development [mutant phenotype: PMID 22228095]
- Wdr19 acts causally upstream of or within digestive system development [mutant phenotype: PMID 22228095]
- Wdr19 acts causally upstream of or within cilium assembly [mutant phenotype: PMID 22228095]
- Wdr19 acts causally upstream of or within myotome development [mutant phenotype: PMID 22228095]
- Wdr19 acts causally upstream of or within embryonic limb morphogenesis [mutant phenotype: PMID 22228095]
- Wdr19 acts causally upstream of or within intraciliary retrograde transport [sequence orthology: PMID 22922713]
Other statements:
- Wdr19 (located in cilium) [direct assay: PMID 22228095]
- Wdr19 (part of intraciliary transport particle A (part of fibroblast)) [direct assay: PMID 20889716]